MAP1S Hsap PMID:22523538
Organism: Homo sapiens
Type: Gene Ontology causal activity model
Gene products: MAP1S, WDR47

Activities:
1. WD40-repeat domain binding, enabled by MAP1S [PMID 22523538]
   input: WDR47 [PMID 22523538]

2. protein binding, enabled by WDR47 [PMID 22523538]
   input: MAP1S [PMID 22523538]

3. protein-containing complex binding, enabled by WDR47 [PMID 22523538]
   input: microtubule associated complex [PMID 22523538]
Other statements:
- MAP1S (located in microtubule (part of neuron)) [PMID 22523538]
- WDR47 (located in cytoplasm) [PMID 22523538]
- WDR47 (located in microtubule (part of neuron)) [PMID 22523538]